One subsystem of OptFlux repository model AraGEM, a genome-scale metabolic model of Arabidopsis thaliana: 1 reaction.

1. BIO_L
   0.096 Sucrose_biomass [biomass] + 0.053 Glucose_biomass [biomass] + 0.053 beta-D-Fructose_biomass [biomass] + 0.265 Starch_biomass [biomass] + 0.305 Cellulose_biomass [biomass] + 0.282 D-Xylose_biomass [biomass] + 0.04 4-Coumaryl alcohol_biomass [biomass] + 0.048 Coniferyl alcohol_biomass [biomass] + 0.056 Sinapyl alcohol_biomass [biomass] + 0.107 L-Alanine_biomass [biomass] + 0.39 L-Asparagine_biomass [biomass] + 0.162 L-Aspartate_biomass [biomass] + 0.024 L-Cysteine_biomass [biomass] + 0.39 L-Glutamate_biomass [biomass] + 0.35 L-Glutamine_biomass [biomass] + 0.14 Glycine_biomass [biomass] + 0.06 L-Isoleucine_biomass [biomass] + 0.14 L-Leucine_biomass [biomass] + 0.002 L-Methionine_biomass [biomass] + 0.08 L-Phenylalanine_biomass [biomass] + 0.01 L-Proline_biomass [biomass] + 0.21 L-Serine_biomass [biomass] + 0.086 L-Threonine_biomass [biomass] + 0.04 L-Tryptophan_biomass [biomass] + 0.03 L-Tyrosine_biomass [biomass] + 0.1 L-Valine_biomass [biomass] + 0.001 L-Lysine_biomass [biomass] + 0.026 Hexadecanoic acid_biomass [biomass] + 0.0029 ATP_biomass [biomass] + 0.0039 GTP_biomass [biomass] + 0.0027 dATP_biomass [biomass] + 0.0017 dGTP_biomass [biomass] + 0.0033 CTP_biomass [biomass] + 0.0029 UTP_biomass [biomass] + 0.0019 dCTP_biomass [biomass] + 0.0028 dTTP_biomass [biomass] + 30 ATP_c [cytosol] -> Biomass_biomass [biomass] + 30 ADP_c [cytosol] + 30 Orthophosphate_c [cytosol]

Subsystem: Biomass synthesis (Leaf)